Curated chemical-gene interactions, Comparative Toxicogenomics Database
Organism: Mus musculus

The compound results in decreased secretion of protein:
- Ifng, Il18, Il1b, Tnf (PMID 23659960)

The compound results in increased expression of mRNA:
- Bglap, Col1a1 (PMID 31120128)

The compound results in decreased expression of mRNA:
- Dmp1, Spp1 (PMID 31120128)

The compound results in increased secretion of protein:
- Il10, Il4 (PMID 23659960)

The compound results in increased expression of protein:
- Map1lc3a, Pdpn (PMID 31120128)

Interactions in context:
- Nicotinamide Mononucleotide inhibits the reaction [[uranyl acetate results in increased abundance of the compound] which results in increased expression of BAX mRNA] (PMID 40372707)
- Nicotinamide Mononucleotide inhibits the reaction [[uranyl acetate results in increased abundance of the compound] which results in increased expression of BAX protein] (PMID 40372707)
- Nicotinamide Mononucleotide inhibits the reaction [[Uranyl Nitrate results in increased abundance of the compound] which results in increased expression of BAX mRNA] (PMID 40372707)
- Nicotinamide Mononucleotide inhibits the reaction [[Uranyl Nitrate results in increased abundance of the compound] which results in increased expression of BAX protein] (PMID 40372707)
- [uranyl acetate results in increased abundance of the compound] which results in increased expression of BAX mRNA (PMID 40372707)
- [uranyl acetate results in increased abundance of the compound] which results in increased expression of BAX protein (PMID 40372707)
- [Uranyl Nitrate results in increased abundance of the compound] which results in increased expression of BAX mRNA (PMID 40372707)
- [Uranyl Nitrate results in increased abundance of the compound] which results in increased expression of BAX protein (PMID 40372707)
- Nicotinamide Mononucleotide inhibits the reaction [[uranyl acetate results in increased abundance of the compound] which results in decreased expression of BCL2 mRNA] (PMID 40372707)
- Nicotinamide Mononucleotide inhibits the reaction [[uranyl acetate results in increased abundance of the compound] which results in decreased expression of BCL2 protein] (PMID 40372707)
- Nicotinamide Mononucleotide inhibits the reaction [[Uranyl Nitrate results in increased abundance of the compound] which results in decreased expression of BCL2 mRNA] (PMID 40372707)
- Nicotinamide Mononucleotide inhibits the reaction [[Uranyl Nitrate results in increased abundance of the compound] which results in decreased expression of BCL2 protein] (PMID 40372707)
- [uranyl acetate results in increased abundance of the compound] which results in decreased expression of BCL2 mRNA (PMID 40372707)
- [uranyl acetate results in increased abundance of the compound] which results in decreased expression of BCL2 protein (PMID 40372707)
- [Uranyl Nitrate results in increased abundance of the compound] which results in decreased expression of BCL2 mRNA (PMID 40372707)
- [Uranyl Nitrate results in increased abundance of the compound] which results in decreased expression of BCL2 protein (PMID 40372707)
- Anisomycin inhibits the reaction [GHRL protein inhibits the reaction [the compound results in decreased expression of and results in decreased secretion of TNFRSF11B protein]] (PMID 29477364)
- Anisomycin inhibits the reaction [GHRL protein inhibits the reaction [the compound results in increased expression of and results in increased secretion of TNFSF11 protein]] (PMID 29477364)
- GHRL protein inhibits the reaction [the compound results in decreased expression of and results in decreased secretion of TNFRSF11B protein] (PMID 29477364)
- GHRL protein inhibits the reaction [the compound results in increased expression of and results in increased secretion of TNFSF11 protein] (PMID 29477364)
- GHRL protein results in decreased susceptibility to the compound (PMID 29477364)
- Nicotinamide Mononucleotide inhibits the reaction [[uranyl acetate results in increased abundance of the compound] which results in decreased expression of GJA1 mRNA] (PMID 40372707)
- Nicotinamide Mononucleotide inhibits the reaction [[uranyl acetate results in increased abundance of the compound] which results in decreased expression of GJA1 protein] (PMID 40372707)
- [uranyl acetate results in increased abundance of the compound] which results in decreased expression of GJA1 mRNA (PMID 40372707)
- [uranyl acetate results in increased abundance of the compound] which results in decreased expression of GJA1 protein (PMID 40372707)
- Nicotinamide Mononucleotide inhibits the reaction [[Uranyl Nitrate results in increased abundance of the compound] which results in decreased expression of HK2 mRNA] (PMID 40372707)
- [Uranyl Nitrate results in increased abundance of the compound] which results in decreased expression of HK2 mRNA (PMID 40372707)
- [Uranyl Nitrate results in increased abundance of the compound] which results in decreased expression of HK2 protein (PMID 40372707)
- Nicotinamide Mononucleotide inhibits the reaction [[Uranyl Nitrate results in increased abundance of the compound] which results in decreased expression of LDHA mRNA] (PMID 40372707)
- Nicotinamide Mononucleotide inhibits the reaction [[Uranyl Nitrate results in increased abundance of the compound] which results in decreased expression of LDHA protein] (PMID 40372707)
- [Uranyl Nitrate results in increased abundance of the compound] which results in decreased expression of LDHA mRNA (PMID 40372707)
- [Uranyl Nitrate results in increased abundance of the compound] which results in decreased expression of LDHA protein (PMID 40372707)
- bafilomycin A1 promotes the reaction [the compound results in increased expression of MAP1LC3A protein] (PMID 31120128)
- Nicotinamide Mononucleotide inhibits the reaction [[uranyl acetate results in increased abundance of the compound] which results in decreased expression of OCLN mRNA] (PMID 40372707)
- Nicotinamide Mononucleotide inhibits the reaction [[uranyl acetate results in increased abundance of the compound] which results in decreased expression of OCLN protein] (PMID 40372707)
- [uranyl acetate results in increased abundance of the compound] which results in decreased expression of OCLN mRNA (PMID 40372707)
- [uranyl acetate results in increased abundance of the compound] which results in decreased expression of OCLN protein (PMID 40372707)
- Nicotinamide Mononucleotide inhibits the reaction [[Uranyl Nitrate results in increased abundance of the compound] which results in decreased expression of PCNA mRNA] (PMID 40372707)
- Nicotinamide Mononucleotide inhibits the reaction [[Uranyl Nitrate results in increased abundance of the compound] which results in decreased expression of PCNA protein] (PMID 40372707)
- [Uranyl Nitrate results in increased abundance of the compound] which results in decreased expression of PCNA mRNA (PMID 40372707)
- [Uranyl Nitrate results in increased abundance of the compound] which results in decreased expression of PCNA protein (PMID 40372707)
- Nicotinamide Mononucleotide inhibits the reaction [[Uranyl Nitrate results in increased abundance of the compound] which results in decreased expression of PKM mRNA] (PMID 40372707)
- Nicotinamide Mononucleotide inhibits the reaction [[Uranyl Nitrate results in increased abundance of the compound] which results in decreased expression of PKM protein] (PMID 40372707)
- [Uranyl Nitrate results in increased abundance of the compound] which results in decreased expression of PKM mRNA (PMID 40372707)
- [Uranyl Nitrate results in increased abundance of the compound] which results in decreased expression of PKM protein (PMID 40372707)
- Nicotinamide Mononucleotide inhibits the reaction [[uranyl acetate results in increased abundance of the compound] which results in decreased expression of SHBG mRNA] (PMID 40372707)
- Nicotinamide Mononucleotide inhibits the reaction [[uranyl acetate results in increased abundance of the compound] which results in decreased expression of SHBG protein] (PMID 40372707)
- [uranyl acetate results in increased abundance of the compound] which results in decreased expression of SHBG mRNA (PMID 40372707)
- [uranyl acetate results in increased abundance of the compound] which results in decreased expression of SHBG protein (PMID 40372707)
- Nicotinamide Mononucleotide inhibits the reaction [[Uranyl Nitrate results in increased abundance of the compound] which results in decreased expression of SOX9 mRNA] (PMID 40372707)
- Nicotinamide Mononucleotide inhibits the reaction [[Uranyl Nitrate results in increased abundance of the compound] which results in decreased expression of SOX9 protein] (PMID 40372707)
- [Uranyl Nitrate results in increased abundance of the compound] which results in decreased expression of SOX9 mRNA (PMID 40372707)
- [Uranyl Nitrate results in increased abundance of the compound] which results in decreased expression of SOX9 protein (PMID 40372707)
- the compound results in decreased expression of and results in decreased secretion of TNFRSF11B protein (PMID 29477364)
- the compound results in increased expression of and results in increased secretion of TNFSF11 protein (PMID 29477364)
- Nicotinamide Mononucleotide inhibits the reaction [[Uranyl Nitrate results in increased abundance of the compound] which results in decreased expression of WT1 mRNA] (PMID 40372707)
- Nicotinamide Mononucleotide inhibits the reaction [[Uranyl Nitrate results in increased abundance of the compound] which results in decreased expression of WT1 protein] (PMID 40372707)
- [Uranyl Nitrate results in increased abundance of the compound] which results in decreased expression of WT1 mRNA (PMID 40372707)
- [Uranyl Nitrate results in increased abundance of the compound] which results in decreased expression of WT1 protein (PMID 40372707)

Effects on cell and tissue processes:
- Nicotinamide Mononucleotide inhibits the reaction [[Uranyl Nitrate results in increased abundance of the compound] which results in decreased epididymis development], in Epididymis (PMID 40372707)
- [Uranyl Nitrate results in increased abundance of the compound] which results in decreased epididymis development, in Epididymis (PMID 40372707)
- Nicotinamide Mononucleotide inhibits the reaction [[Uranyl Nitrate results in increased abundance of the compound] which results in decreased flagellated sperm motility], in Seminiferous Tubules, Semen, Spermatozoa (PMID 40372707)
- [Uranyl Nitrate results in increased abundance of the compound] which results in decreased flagellated sperm motility, in Seminiferous Tubules, Semen, Spermatozoa (PMID 40372707)
- the compound results in increased negative regulation of bone mineralization, in Bone and Bones, Osteocytes, Cell Line (PMID 31120128)
- the compound results in increased positive regulation of autophagosome assembly, in Bone and Bones, Osteocytes, Cell Line (PMID 31120128)
- the compound results in increased positive regulation of autophagy, in Bone and Bones, Osteocytes, Cell Line (PMID 31120128)
- GHRL protein inhibits the reaction [the compound results in increased positive regulation of p38MAPK cascade], in Osteoblasts, Cell Line (PMID 29477364)
- the compound results in increased positive regulation of p38MAPK cascade, in Osteoblasts, Cell Line (PMID 29477364)
- [the compound results in increased positive regulation of p38MAPK cascade] which results in decreased expression of and results in decreased secretion of TNFRSF11B protein, in Osteoblasts, Cell Line (PMID 29477364)
- [the compound results in increased positive regulation of p38MAPK cascade] which results in increased expression of and results in increased secretion of TNFSF11 protein, in Osteoblasts, Cell Line (PMID 29477364)
- Nicotinamide Mononucleotide inhibits the reaction [[Uranyl Nitrate results in increased abundance of the compound] which results in decreased seminiferous tubule development], in Seminiferous Tubules (PMID 40372707)
- [Uranyl Nitrate results in increased abundance of the compound] which results in decreased seminiferous tubule development, in Seminiferous Tubules (PMID 40372707)
- Nicotinamide Mononucleotide inhibits the reaction [[Uranyl Nitrate results in increased abundance of the compound] which results in decreased Sertoli cell development], in Sertoli Cells (PMID 40372707)
- [Uranyl Nitrate results in increased abundance of the compound] which results in decreased Sertoli cell development, in Sertoli Cells (PMID 40372707)
- Nicotinamide Mononucleotide inhibits the reaction [[Uranyl Nitrate results in increased abundance of the compound] which results in decreased spermatogenesis], in Seminiferous Tubules, Semen, Spermatozoa (PMID 40372707)
- [Uranyl Nitrate results in increased abundance of the compound] which results in decreased spermatogenesis, in Seminiferous Tubules, Semen, Spermatozoa (PMID 40372707)
- Nicotinamide Mononucleotide inhibits the reaction [[[Uranyl Nitrate results in increased abundance of the compound] which results in decreased testosterone secretion] which results in decreased secretion of Testosterone], in Serum (PMID 40372707)
- [[Uranyl Nitrate results in increased abundance of the compound] which results in decreased testosterone secretion] which results in decreased secretion of Testosterone, in Serum (PMID 40372707)

Compound: Uranium (MeSH D014501)
